hexadecanamide
Sus scrofa, Comparative Toxicogenomics Database, MeSH C014025

Effects on cell and tissue processes:
- [deoxynivalenol affects fatty acid metabolic process] which affects the abundance of hexadecanamide, in Jejunum, Enterocytes, Cell Line (PMID 37257635)
